ModelSEED biochemistry: compounds

N-acetyl-alpha-neuraminosyl-(2->3)-beta-D-galactosyl-(1->3)-alpha-L-fucosyl-(1->4)-[N-acetyl-alpha-neuraminosyl-(2->6)-N-acetyl-beta-D-glucosaminyl-(1->3)]-beta-D-galactosyl-(1->4)-beta-D-glucosyl-(1<->1')-N-acyl-sphing-4-enine (cpd41596): formula C73H121N4O43R, charge -2; SMILES *C(=O)N[C@@H](CO[C@@H]1O[C@H](CO)[C@@H](O[C@@H]2O[C@H](CO)[C@H](O)[C@H](O[C@@H]3O[C@H](CO[C@]4(C(=O)[O-])C[C@H](O)[C@@H](NC(C)=O)[C@H]([C@H](O)[C@H](O)CO)O4)[C@@H](O[C@@H]4O[C@@H](C)[C@@H](O)[C@@H](O)[C@@H]4O)[C@H](O[C@@H]4O[C@H](CO)[C@H](O)[C@H](O[C@]5(C(=O)[O-])C[C@H](O)[C@@H](NC(C)=O)[C@H]([C@H](O)[C@H](O)CO)O5)[C@H]4O)[C@H]3NC(C)=O)[C@H]2O)[C@H](O)[C@H]1O)[C@H](O)/C=C/CCCCCCCCCCCCC; synonyms Disialyl Lewis(a)(2-); alpha-N-acetylneuraminosyl-(2->3)-beta-D-galactosyl-(1->3)-[alpha-L-fucosyl-(1->4)]-[alpha-N-acetylneuraminosyl-(2->6)-N-acetyl-beta-D-glucosaminyl-(1->3)]-beta-D-galactosyl-(1->4)-beta-D-glucosyl-(1<->1')-N-acylsphingosine(2-); alpha-Neup5Ac-(2->3)-beta-D-Galp-(1->3)-[alpha-L-Fucp-(1->4)]-[alpha-Neup5Ac-(2->6)]-beta-D-GlcpNAc-(1->3)-beta-D-Galp-(1->4)-beta-D-Glcp-(1<->1')-Cer(2-); ChEBI 88089; reaction: GDP-beta-L-fucose + 36-isoLD1 <=> GDP + H+ + N-acetyl-alpha-neuraminosyl-(2->3)-beta-D-galactosyl-(1->3)-alpha-L-fucosyl-(1->4)-[N-acetyl-alpha-neuraminosyl-(2->6)-N-acetyl-beta-D-glucosaminyl-(1->3)]-beta-D-galactosyl-(1->4)-beta-D-glucosyl-(1<->1')-N-acyl-sphing-4-enine (rxn52527)
N-hexanoyl-(4R)-hydroxysphinganine (cpd41597): formula C24H49NO4, charge 0; SMILES CCCCCCCCCCCCCC[C@@H](O)[C@@H](O)[C@H](CO)NC(=O)CCCCC; InChIKey DAAZGMWCIAIMCL-ZDXQCDESSA-N; synonyms Cer(t18:0/6:0); N-[(2S,3S,4R)-1,3,4-trihydroxyoctadecan-2-yl]hexanamide; N-hexanoyl-4-hydroxysphinganine; ChEBI 88095; reaction: ATP + N-hexanoyl-(4R)-hydroxysphinganine <=> ADP + H+ + N-hexanoyl-(4R)-hydroxysphinganine-1-phosphate (rxn52529)
N-hexanoyl-(4R)-hydroxysphinganine-1-phosphate (cpd41598): formula C24H48NO7P, charge -2; SMILES CCCCCCCCCCCCCC[C@@H](O)[C@@H](O)[C@H](COP(=O)([O-])[O-])NC(=O)CCCCC; InChIKey UDPBJAJIZZTTJS-ZDXQCDESSA-L; synonyms (2S,3S,4R)-2-(hexanoylamino)-3,4-dihydroxyoctadecyl phosphate; N-hexanoyl-4-hydroxysphinganine 1-phosphate(2-); ChEBI 88096; reaction: ATP + N-hexanoyl-(4R)-hydroxysphinganine <=> ADP + H+ + N-hexanoyl-(4R)-hydroxysphinganine-1-phosphate (rxn52529)
1,2-dihydro-beta-NADP (cpd41599): formula C21H26N7O17P3, charge -4; SMILES NC(=O)C1=CC=CN([C@@H]2O[C@H](COP(=O)([O-])OP(=O)([O-])OC[C@H]3O[C@@H](n4cnc5c(N)ncnc54)[C@H](OP(=O)([O-])[O-])[C@@H]3O)[C@@H](O)[C@H]2O)C1; InChIKey SNZSFAQYVLPEBZ-NNYOXOHSSA-J; ChEBI 88137; reaction: O2 + H+ + 1,2-dihydro-beta-NADP => NADP + H2O2 (rxn51165)
dipropanoylglycerol (cpd41601): formula C6H10O4R2, charge 0; SMILES *OCC(COC(=O)CC)O*; synonyms 1,2,3 propanetriol dipropanoate; 1,2,3 propanetriol dipropionate; glycerol dipropanoate; glycerol dipropionate; glyceryl dipropanoate; glyceryl dipropionate; ChEBI 88155; reaction: H2O + 1,2,3-propanetriol tripropanoate <=> H+ + Propionate + dipropanoylglycerol (rxn52540)
diacetylglycerol (cpd41602): formula C5H8O4R2, charge 0; SMILES *OCC(COC(C)=O)O*; synonyms 1,2,3 propanetriol diacetate; glycerin diacetate; glycerine diacetate; glycerol diacetate; glyceryl diacetate; propane-1,2,3-triol diacetate; ChEBI 88156; reaction: H2O + triacetin <=> Acetate + H+ + diacetylglycerol (rxn52541)
N-acetyl-alpha-neuraminosyl-(2->8)-N-acetyl-alpha-neuraminosyl-(2->3)-beta-D-galactosyl-(1->3)-N-acetyl-beta-D-galactosaminyl-(1->4)-[N-acetyl-alpha-neuraminosyl-(2->8)-N-acetyl-alpha-neuraminosyl-(2->3)]-beta-D-galactosyl-(1->4)-beta-D-glucosyl-(1<->1')-N-(octadecanoyl)-sphing-4-enine (cpd41604): formula C106H178N6O55, charge -4; SMILES CCCCCCCCCCCCC/C=C/[C@@H](O)[C@H](CO[C@@H]1O[C@H](CO)[C@@H](O[C@@H]2O[C@H](CO)[C@H](O[C@@H]3O[C@H](CO)[C@H](O)[C@H](O[C@@H]4O[C@H](CO)[C@H](O)[C@H](O[C@]5(C(=O)[O-])C[C@H](O)[C@@H](NC(C)=O)[C@H]([C@H](O)[C@@H](CO)O[C@]6(C(=O)[O-])C[C@H](O)[C@@H](NC(C)=O)[C@H]([C@H](O)[C@H](O)CO)O6)O5)[C@H]4O)[C@H]3NC(C)=O)[C@H](O[C@]3(C(=O)[O-])C[C@H](O)[C@@H](NC(C)=O)[C@H]([C@H](O)[C@@H](CO)O[C@]4(C(=O)[O-])C[C@H](O)[C@@H](NC(C)=O)[C@H]([C@H](O)[C@H](O)CO)O4)O3)[C@H]2O)[C@H](O)[C@H]1O)NC(=O)CCCCCCCCCCCCCCCCC; InChIKey LRUVGSYWSFDCIT-VQDJAOHXSA-J; synonyms (2S,3R,4E)-3-hydroxy-2-(octadecanoylamino)octadec-4-en-1-yl 5-acetamido-3,5-dideoxy-D-glycero-alpha-D-galacto-non-2-ulopyranonosyl-(2->8)-5-acetamido-3,5-dideoxy-D-glycero-alpha-D-galacto-non-2-ulopyranonosyl-(2->3)-[5-acetamido-3,5-dideoxy-D-glycero-alpha-D-galacto-non-2-ulopyranonosyl-(2->8)-5-acetamido-3,5-dideoxy-D-glycero-alpha-D-galacto-non-2-ulopyranonosyl-(2->3)-beta-D-galactopyranosyl-(1->3)-2-acetamido-2-deoxy-beta-D-galactopyranosyl-(1->4)]-beta-D-galactopyranosyl-(1->4)-beta-D-glucopyranoside; GQ1b(d18:1/C18:0)(4-); alpha-N-acetylneuraminosyl-(2->8)-alpha-N-acetylneuraminosyl-(2->3)-beta-D-galactosyl-(1->3)-N-acetyl-beta-D-galactosaminyl-(1->4)-[alpha-N-acetylneuraminosyl-(2->8)-alpha-N-acetylneuraminosyl-(2->3)]-beta-D-galactosyl-(1->4)-beta-D-glucosyl-(1<->1')-N-(octadecanoyl)sphingosine(4-); ChEBI 88228; reaction: Neu5Ac + ganglioside GT1b (d18:1(4E)/18:0) => H2O + N-acetyl-alpha-neuraminosyl-(2->8)-N-acetyl-alpha-neuraminosyl-(2->3)-beta-D-galactosyl-(1->3)-N-acetyl-beta-D-galactosaminyl-(1->4)-[N-acetyl-alpha-neuraminosyl-(2->8)-N-acetyl-alpha-neuraminosyl-(2->3)]-beta-D-galactosyl-(1->4)-beta-D-glucosyl-(1<->1')-N-(octadecanoyl)-sphing-4-enine (rxn52560)
N-acetyl-alpha-neuraminyl-(2->8)-N-acetyl-alpha-neuraminyl-(2->3)-beta-D-galactosyl-(1->4)-beta-D-glucosyl-(1<->1)-N-(octadecanoyl)-sphing-4-enine (cpd41607): formula C70H123N3O29, charge -2; SMILES CCCCCCCCCCCCC/C=C/[C@@H](O)[C@H](CO[C@@H]1O[C@H](CO)[C@@H](O[C@@H]2O[C@H](CO)[C@H](O)[C@H](O[C@]3(C(=O)[O-])C[C@H](O)[C@@H](NC(C)=O)[C@H]([C@H](O)[C@@H](CO)O[C@]4(C(=O)[O-])C[C@H](O)[C@@H](NC(C)=O)[C@H]([C@H](O)[C@H](O)CO)O4)O3)[C@H]2O)[C@H](O)[C@H]1O)NC(=O)CCCCCCCCCCCCCCCCC; InChIKey CSXAHYACQIWDLT-JUFCRVMESA-L; synonyms (2S,3R,4E)-3-hydroxy-2-(octadecanoylamino)octadec-4-en-1-yl 5-acetamido-3,5-dideoxy-D-glycero-alpha-D-galacto-non-2-ulopyranonosyl-(2->8)-5-acetamido-3,5-dideoxy-D-glycero-alpha-D-galacto-non-2-ulopyranonosyl-(2->3)-beta-D-galactopyranosyl-(1->4)-beta-D-glucopyranoside; GD3(d18:1/18:0)(2-); alpha-N-acetylneuraminyl-(2->8)-alpha-N-acetylneuraminyl-(2->3)-beta-D-galactosyl-(1->4)-beta-D-glucosyl-(1<->1)-N-(octadecanoyl)-sphingosine(2-); ChEBI 88234; reaction: H2O + N-acetyl-alpha-neuraminyl-(2->8)-N-acetyl-alpha-neuraminyl-(2->3)-beta-D-galactosyl-(1->4)-beta-D-glucosyl-(1<->1)-N-(octadecanoyl)-sphing-4-enine => Neu5Ac + N-acetyl-alpha-neuraminyl-(2->3)-beta-D-galactosyl-(1->4)-beta-D-glucosyl-(1<->1)-N-(octadecanoyl)-sphing-4-enine (rxn52565)
N-acetyl-alpha-neuraminyl-(2->3)-beta-D-galactosyl-(1->4)-beta-D-glucosyl-(1<->1)-N-(octadecanoyl)-sphing-4-enine (cpd41608): formula C59H107N2O21, charge -1; SMILES CCCCCCCCCCCCC/C=C/[C@@H](O)[C@H](CO[C@@H]1O[C@H](CO)[C@@H](O[C@@H]2O[C@H](CO)[C@H](O)[C@H](O[C@]3(C(=O)[O-])C[C@H](O)[C@@H](NC(C)=O)[C@H]([C@H](O)[C@H](O)CO)O3)[C@H]2O)[C@H](O)[C@H]1O)NC(=O)CCCCCCCCCCCCCCCCC; InChIKey UIKPUUZBQYTDRX-YRRBDHRDSA-M; synonyms (2S,3R,4E)-3-hydroxy-2-(octadecanoylamino)octadec-4-en-1-yl -5-acetamido-3,5-dideoxy-D-glycero-alpha-D-galacto-non-2-ulopyranonosyl-(2->3)-beta-D-galactopyranosyl-(1->4)-beta-D-glucopyranoside; GM3 (d18:1/C18:0)(1-); alpha-N-acetylneuraminyl-(2->3)-beta-D-galactosyl-(1->4)-beta-D-glucosyl-(1<->1)-N-(octadecanoyl)sphingosine(1-); ChEBI 88235; reaction: H2O + N-acetyl-alpha-neuraminyl-(2->8)-N-acetyl-alpha-neuraminyl-(2->3)-beta-D-galactosyl-(1->4)-beta-D-glucosyl-(1<->1)-N-(octadecanoyl)-sphing-4-enine => Neu5Ac + N-acetyl-alpha-neuraminyl-(2->3)-beta-D-galactosyl-(1->4)-beta-D-glucosyl-(1<->1)-N-(octadecanoyl)-sphing-4-enine (rxn52565)
ethyl 2-methylbutanoate (cpd41609): formula C7H14O2, charge 0; SMILES CCOC(=O)C(C)CC; InChIKey HCRBXQFHJMCTLF-UHFFFAOYSA-N; synonyms 2-methylbutanoic acid ethyl ester; butanoic acid, 2-methyl-, ethyl ester; butyric acid, 2-methyl-, ethyl ester; ethyl alpha-methylbutyrate; ChEBI 88452; reaction: Ethanol + 2-Methylbutyryl-CoA <=> CoA + ethyl 2-methylbutanoate (rxn55870)
hexan-3-ol (cpd41610): formula C6H14O, charge 0; SMILES CCCC(O)CC; InChIKey ZOCHHNOQQHDWHG-UHFFFAOYSA-N; synonyms 3-Hexanol; 3-hexyl alcohol; FEMA 3351; ethyl propyl carbinol; ChEBI 88653; reaction: Benzoyl-CoA + hexan-3-ol <=> CoA + hexan-3-yl benzoate (rxn55803)
cholesteryl (5Z,8Z,11Z)-eicosatrienoate (cpd41611): formula C47H78O2, charge 0; SMILES CCCCCCCC/C=C\C/C=C\C/C=C\CCCC(=O)O[C@H]1CC[C@@]2(C)C(=CC[C@H]3[C@@H]4CC[C@H]([C@H](C)CCCC(C)C)[C@@]4(C)CC[C@@H]32)C1; InChIKey XQWTZYBOKFFMKJ-PDGLZRNTSA-N; synonyms (3beta)-cholest-5-en-3-yl (5Z,8Z,11Z)-icosa-5,8,11-trienoate; 20:3(5Z,8Z,11Z) Cholesterol ester; CE(20:3(5Z,8Z,11Z)); CE(20:3n9); CE(20:3omega9); Cholesterol Ester(20:3/0:0); cholest-5-en-3beta-yl (5Z,8Z,11Z)-icosa-5,8,11-trienoate; cholesterol (5Z,8Z,11Z)-eicosatrienoate; ChEBI 88752; reaction: Cholesterol + 1-hexadecanoyl-2-(5Z,8Z,11Z-eicosatrienoyl)-sn-glycero-3-phosphocholine <=> 1-Palmitoylglycerophosphocholine + cholesteryl (5Z,8Z,11Z)-eicosatrienoate (rxn53504)
cholesteryl (11Z)-octadecenoate (cpd41614): formula C45H78O2, charge 0; SMILES CCCCCC/C=C\CCCCCCCCCC(=O)O[C@H]1CC[C@@]2(C)C(=CC[C@H]3[C@@H]4CC[C@H]([C@H](C)CCCC(C)C)[C@@]4(C)CC[C@@H]32)C1; InChIKey BNQAKMBVXYXXED-FZDLOJSVSA-N; synonyms (11Z)-octadec-11-enoyl-cholesterol; (11Z-octadecenoyl)-cholesterol; (1R,3aS,3bS,7S,9aR,9bS,11aR)-9a,11a-dimethyl-1-[(2R)-6-methylheptan-2-yl]-2,3,3a,3b,4,6,7,8,9,9a,9b,10,11,11a-tetradecahydro-1H-cyclopenta[a]phenanthren-7-yl (11Z)-octadec-11-enoate; (cis-vaccenoyl)-cholesterol; 1-cis-vaccenoyl-cholesterol; 18:1(11Z) cholesterol ester; CE 18:1 (11Z); CE(18:1(11Z)); ChEBI 88768; reaction: Cholesterol + (Z)-11-octadecenoic acyl-CoA <=> CoA + cholesteryl (11Z)-octadecenoate (rxn55658)
2-hydroxy-3-methoxy-17beta-estradiol (cpd41615): formula C19H26O3, charge 0; SMILES COc1cc2c(cc1O)[C@H]1CC[C@]3(C)[C@@H](O)CC[C@H]3[C@@H]1CC2; InChIKey MMKYSUOJWFKECQ-SSTWWWIQSA-N; synonyms (17beta)-3-methoxyestra-1(10),2,4-triene-2,17-diol; 2,3,17beta-trihydroxy-1,3,5[10]-estratriene 2-methyl ether; 2-Hydroxyestradiol-3-methyl ether; 3,17beta-dihydroxy-2-methoxy-1,3,5[10]-estratriene; 3-Methoxy-1,3,5[10]-estratriene-2,17beta-diol; 3-O-Methyl-2-hydroxyestradiol; 3-methoxyestra-1(10),2,4-triene-2,17beta-diol; ChEBI 89268; reaction: S-Adenosyl-L-methionine + 2-OH-Estradiol <=> S-Adenosyl-homocysteine + H+ + 2-hydroxy-3-methoxy-17beta-estradiol (rxn53418)
heptan-4-one (cpd41616): formula C7H14O, charge 0; SMILES CCCC(=O)CCC; InChIKey HCFAJYNVAYBARA-UHFFFAOYSA-N; synonyms 4-Oxoheptane; Butyrone; Di-n-propyl ketone; Dipropyl ketone; Propyl ketone; ChEBI 89484; reaction: NADPH + O2 + H+ + heptan-4-one => H2O + NADP + propyl butanoate (rxn53775)
3beta-hydroxy-5beta-androstane-17-one (cpd41617): formula C19H30O2, charge 0; SMILES C[C@]12CC[C@H](O)C[C@H]1CC[C@@H]1[C@@H]2CC[C@]2(C)C(=O)CC[C@@H]12; InChIKey QGXBDMJGAMFCBF-XRJZGPCZSA-N; synonyms (3beta,5beta)-3-hydroxyandrostan-17-one; 3beta-etiocholanolone; 3beta-hydroxy-17-oxo-5beta-androstane; 3beta-hydroxy-5beta-androstan-17-one; 3beta-hydroxyetiocholan-17-one; 5beta-androstan-3beta-ol-17-one; 5beta-androstane-3beta-ol-17-one; 5beta-epiandrosterone; ChEBI 89524; reaction: NADPH + H+ + 5beta-Androstane-3,17-dione <=> NADP + 3beta-hydroxy-5beta-androstane-17-one (rxn56650)
butyl hexanoate (cpd41618): formula C10H20O2, charge 0; SMILES CCCCCC(=O)OCCCC; InChIKey RPRPDTXKGSIXMD-UHFFFAOYSA-N; synonyms butyl caproate; butyl caprylate; butyl ester of hexanoic acid; hexanoic acid butyl ester; hexanoic acid, butyl ester; n-butyl caproate; n-butyl hexanoate; n-butyl n-hexanoate; ChEBI 89561; reaction: Hexanoyl-CoA + n-Butanol <=> CoA + butyl hexanoate (rxn55856)